Regulation of transcription elongation by the P-TEFb complex, NELFE and PARP1 (Human)
GO-CAM causal activity model. Organism: Homo sapiens.

Activities in causal order:
1. NAD+-protein-serine ADP-ribosyltransferase activity, enabled by PARP1 [direct assay: PMID 35393539]
   input: CCNT1 [PMID 35393539]
   occurs in: nucleus [PMID 35393539]
   part of: DNA damage response (part of negative regulation of transcription elongation by RNA polymerase II) [PMID 35393539]
   directly negatively regulates (-) step 2 (CCNT1 molecular condensate scaffold activity) [direct assay: PMID 35393539]
2. molecular condensate scaffold activity, enabled by CCNT1 [direct assay: PMID 29849146, PMID 35393539]
   input: CDK9 [PMID 29849146, PMID 35393539]; POLR2A [PMID 29849146, PMID 35393539]
   occurs in: nucleus [PMID 29849146, PMID 35393539]
   part of: positive regulation of transcription elongation by RNA polymerase II [PMID 29849146, PMID 35393539]
   directly positively regulates (+) step 3 (CDK9 RNA polymerase II CTD heptapeptide repeat kinase activity) [direct assay: PMID 29849146, PMID 35393539]
3. RNA polymerase II CTD heptapeptide repeat kinase activity, enabled by CDK9 [direct assay: PMID 29849146]
   input: POLR2A [PMID 29849146]
   occurs in: nucleus [PMID 29849146]
   part of: positive regulation of transcription elongation by RNA polymerase II [PMID 29849146]
   directly positively regulates (+) step 8 (POLR2A DNA-directed RNA polymerase activity) [direct assay: PMID 29849146]
4. cyclin-dependent protein serine/threonine kinase activity, enabled by CDK9 [direct assay: PMID 14701750]
   input: NELFE [PMID 14701750]
   occurs in: nucleus [PMID 14701750]
   part of: positive regulation of transcription elongation by RNA polymerase II [PMID 14701750]
   directly negatively regulates (-) step 6 (NELFE mRNA binding) [direct assay: PMID 14701750]
5. NAD+-protein-glutamate ADP-ribosyltransferase activity, enabled by PARP1 [direct assay: PMID 27256882]
   input: NELFE [PMID 27256882]
   occurs in: nucleus [PMID 27256882]
   part of: positive regulation of DNA-templated transcription, elongation [PMID 27256882]
   directly negatively regulates (-) step 6 (NELFE mRNA binding) [direct assay: PMID 27256882]
6. mRNA binding, enabled by NELFE [direct assay: PMID 27256882]
   occurs in: nucleus [PMID 27256882]
   part of: transcription pausing by RNA polymerase II [PMID 27256882]
   directly positively regulates (+) step 7 (NELFE chromatin binding) [direct assay: PMID 27256882]
7. chromatin binding, enabled by NELFE [direct assay: PMID 27256882]
   occurs in: chromatin [PMID 27256882]
   part of: negative regulation of transcription elongation by RNA polymerase II [PMID 27256882]
   directly negatively regulates (-) step 8 (POLR2A DNA-directed RNA polymerase activity) [direct assay: PMID 27256882]
8. DNA-directed RNA polymerase activity, enabled by POLR2A [author statement supported by traceable reference: PMID 29849146]
   occurs in: nucleus [PMID 29849146]
   part of: transcription by RNA polymerase II [PMID 29849146]

Gene products: CCNT1, CDK9, NELFE, PARP1, POLR2A